Curated chemical-gene interactions, Comparative Toxicogenomics Database
Organism: Rattus norvegicus

The compound results in increased activity of protein:
- Casp3 (PMID 19339209)
- Casp9 (PMID 16263807)
- Cat (PMID 25304969)
- Tp53 (PMID 11279278)

The compound results in increased expression of protein:
- Bax (PMID 11279278)
- Bcl2l1 (PMID 19497415)
- H2ax (PMID 17875725)

The compound results in increased cleavage of protein:
- Casp3 (PMID 16263807)
- Parp1 (PMID 25843524)

The compound results in decreased activity of protein:
- Gsr (PMID 25304969)
- Top1 (PMID 20600288)

The compound results in increased phosphorylation of protein:
- Jun (PMID 9751194)
- Tp53 (PMID 13679428)

The compound results in decreased expression of protein alternative form:
- Bcl2l1 (PMID 19339209)

The compound results in decreased expression of protein:
- Ret (PMID 17555550)

Interactions in context:
- pifithrin inhibits the reaction [the compound results in increased expression of BAX protein] (PMID 11279278)
- BCL2L1 gene mutant form results in decreased susceptibility to the compound (PMID 10970895)
- Dexamethasone inhibits the reaction [the compound results in decreased expression of BCL2L1 protein alternative form] (PMID 19339209)
- Mifepristone affects the reaction [Dexamethasone inhibits the reaction [the compound results in decreased expression of BCL2L1 protein alternative form]] (PMID 19339209)
- Naphthoquinones analog promotes the reaction [the compound results in increased expression of BCL2L1 protein] (PMID 19497415)
- Cadmium Chloride inhibits the reaction [the compound results in increased cleavage of CASP3 protein] (PMID 16263807)
- Cadmium inhibits the reaction [the compound results in increased cleavage of CASP3 protein] (PMID 16263807)
- Dexamethasone inhibits the reaction [the compound results in increased activity of CASP3 protein] (PMID 19339209)
- Naphthoquinones analog inhibits the reaction [the compound results in increased activity of CASP3 protein] (PMID 19497415)
- Tetrachlorodibenzodioxin promotes the reaction [the compound results in increased cleavage of CASP3 protein] (PMID 25843524)
- Naphthoquinones analog inhibits the reaction [the compound results in increased activity of CASP8 protein] (PMID 19497415)
- benzyloxycarbonyl-leucyl-glutamyl-histidyl-aspartic acid fluoromethyl ketone inhibits the reaction [the compound results in increased cleavage of CASP9 protein] (PMID 16263807)
- Cadmium Chloride inhibits the reaction [the compound results in increased activity of CASP9 protein] (PMID 16263807)
- Cadmium inhibits the reaction [the compound results in increased activity of CASP9 protein] (PMID 16263807)
- Naphthoquinones analog inhibits the reaction [the compound results in increased activity of CASP9 protein] (PMID 19497415)
- alpha-Tocopherol inhibits the reaction [the compound results in increased activity of CAT protein] (PMID 25304969)
- the compound inhibits the reaction [RELA protein binds to CREBBP protein] (PMID 13679428)
- the compound promotes the reaction [TP53 protein binds to CREBBP protein] (PMID 13679428)
- pifithrin inhibits the reaction [the compound inhibits the reaction [RELA protein binds to CREBBP protein]] (PMID 13679428)
- pifithrin inhibits the reaction [the compound promotes the reaction [TP53 protein binds to CREBBP protein]] (PMID 13679428)
- [the compound co-treated with GW 506033X] results in increased phosphorylation of EIF2S1 protein (PMID 19046382)
- alpha-Tocopherol inhibits the reaction [the compound results in decreased activity of GSR protein] (PMID 25304969)
- Tetrachlorodibenzodioxin promotes the reaction [the compound results in increased cleavage of PARP1 protein] (PMID 25843524)
- pifithrin inhibits the reaction [the compound results in increased activity of TP53 protein] (PMID 11279278, 13679428)

Effects on cell and tissue processes:
- the compound results in increased apoptotic DNA fragmentation, in Neuroglia, Cell Line, Tumor (PMID 19339209)
- Dexamethasone inhibits the reaction [the compound results in increased apoptotic DNA fragmentation], in Neuroglia, Cell Line, Tumor (PMID 19339209)
- BCL2L1 protein alternative form affects the reaction [Dexamethasone inhibits the reaction [the compound results in increased apoptotic process]], in Neuroglia, Cell Line, Tumor (PMID 19339209)
- the compound results in increased apoptotic process, in Cerebral Cortex, Neurons, Cells, Cultured (PMID 11261509)
- the compound results in increased apoptotic process, in Neuroglia, Cell Line, Tumor (PMID 19339209)
- the compound results in increased apoptotic process, in Neurons, Cells, Cultured (PMID 19741129)
- the compound results in increased apoptotic process, in Hepatocytes, Cells, Cultured (PMID 17881359)
- Chromomycin A3 inhibits the reaction [the compound results in increased apoptotic process], in Cerebral Cortex, Neurons, Cells, Cultured (PMID 11261509)
- Dexamethasone inhibits the reaction [the compound results in increased apoptotic process], in Neuroglia, Cell Line, Tumor (PMID 19339209)
- Mifepristone inhibits the reaction [Dexamethasone inhibits the reaction [the compound results in increased apoptotic process]], in Neuroglia, Cell Line, Tumor (PMID 19339209)
- mithramycin A inhibits the reaction [the compound results in increased apoptotic process], in Cerebral Cortex, Neurons, Cells, Cultured (PMID 11261509)
- STAT5A affects the reaction [Dexamethasone inhibits the reaction [the compound results in increased apoptotic process]], in Neuroglia, Cell Line, Tumor (PMID 19339209)
- STAT5A protein inhibits the reaction [the compound results in increased apoptotic process], in Neuroglia, Cell Line, Tumor (PMID 19339209)
- [STAT5A protein results in increased expression of BCL2L1 protein alternative form] inhibits the reaction [the compound results in increased apoptotic process], in Neuroglia, Cell Line, Tumor (PMID 19339209)
- Ursodeoxycholic Acid inhibits the reaction [the compound results in increased apoptotic process], in Hepatocytes, Cells, Cultured (PMID 17881359)
- the compound results in increased cell death, in Embryo, Mammalian, Neocortex, Neurons, Cells, Cultured (PMID 19046382)
- GW 506033X inhibits the reaction [the compound results in increased cell death], in Embryo, Mammalian, Neocortex, Neurons, Cells, Cultured (PMID 19046382)
- alpha-Tocopherol inhibits the reaction [[the compound affects glutathione metabolic process] which results in decreased abundance of Glutathione], in Heart (PMID 25304969)
- the compound affects glutathione metabolic process, in Heart (PMID 25304969)
- [the compound affects glutathione metabolic process] which results in decreased abundance of Glutathione, in Heart (PMID 25304969)
- alpha-Tocopherol inhibits the reaction [the compound results in increased glutathione peroxidase activity], in Heart (PMID 25304969)
- the compound results in increased glutathione peroxidase activity, in Heart (PMID 25304969)
- alpha-Tocopherol inhibits the reaction [the compound results in increased glutathione transferase activity], in Heart (PMID 25304969)
- the compound results in increased glutathione transferase activity, in Heart (PMID 25304969)
- alpha-Tocopherol inhibits the reaction [[the compound results in increased lipid oxidation] which results in increased abundance of Malondialdehyde], in Heart (PMID 25304969)
- the compound results in increased lipid oxidation, in Heart (PMID 25304969)
- [the compound results in increased lipid oxidation] which results in increased abundance of Malondialdehyde, in Heart (PMID 25304969)
- the compound results in increased positive regulation of apoptotic DNA fragmentation, in PC12 Cells (PMID 9751194)
- the compound results in increased positive regulation of apoptotic process, in Liver, Stem Cells, Cell Line (PMID 25843524)
- the compound results in increased positive regulation of apoptotic process, in PC12 Cells (PMID 15380375)
- HU 211 inhibits the reaction [the compound results in increased positive regulation of apoptotic process], in PC12 Cells (PMID 15380375)
- Tetrachlorodibenzodioxin promotes the reaction [the compound results in increased positive regulation of apoptotic process], in Liver, Stem Cells, Cell Line (PMID 25843524)
- alpha-Tocopherol promotes the reaction [the compound results in increased superoxide dismutase activity], in Heart (PMID 25304969)
- the compound results in increased superoxide dismutase activity, in Heart (PMID 25304969)
- alpha-Tocopherol inhibits the reaction [[the compound affects vitamin E metabolic process] which results in decreased abundance of Vitamin E], in Heart (PMID 25304969)
- the compound affects vitamin E metabolic process, in Heart (PMID 25304969)
- [the compound affects vitamin E metabolic process] which results in decreased abundance of Vitamin E, in Heart (PMID 25304969)

Compound: Camptothecin (MeSH D002166)
